# RutR3 regulon

Organism: Pseudomonas syringae pv. tomato str. DC3000
Source: RegPrecise 3
Regulator type: Transcription factor
Regulation mode: repressor
Size: 4 genes in 1 operons
Method: comparative genomics reconstruction; positions are relative to the first gene's start codon

Regulated operons:
- xdhA-xdhB-xdhC-guaD. Sites: TCCTGACTTAAGAGTCAGAA at -95 (score 4.6); AATTGACCCAATTGGCAGAG at -72 (score 4.5). Genes: xdhA (PSPTO3660): Xanthine dehydrogenase, iron-sulfur cluster and FAD-binding subunit A (1.17.1.4); xdhB (PSPTO3661): Xanthine dehydrogenase, molybdenum binding subunit (EC 1.17.1.4); xdhC (PSPTO3662): XdhC protein (assists in molybdopterin insertion into xanthine dehydrogenase); guaD (PSPTO3663): Guanine deaminase (EC 3.5.4.3).

Biological process: Pyrimidine utilization
Effector: Uracil
Regulator family: TetR
Regulator locus tag: PSPTO3698
Regulog: RutR3 - Pseudomonadaceae
